‘synthetic lethal addiction’ to rationalize selective synergy of PI103 and Ku-0063794 in PIK3CA mutant cells cultured in LG conditions
Increased drug resistance is associated with reduced glucose levels and an enhanced glycolysis phenotype. B Bhattacharya, et al. Br J Pharmacol. 2014 Jul;171(13):3255-3267. PMC4080979, F6

Model of ‘synthetic lethal addiction’ to rationalize selective synergy of PI103 and Ku-0063794 in PIK3CA mutant cells cultured in LG conditions. In PIK3CA wild-type cells, PI3K activates AKT, mTOR, S6, 4EBP1, protein translation and glycolysis (black arrows). In PIK3CA mutant cells, additional activation of AKT, mTOR, S6, 4EBP1, protein translation and glycolysis occurs (red arrows). Under glucose deprivation and in cells with enhanced glycolysis, GLUT1 levels are increased, leading to activation of mTOR signalling, protein translation and glycolysis (blue arrows). Synergy between PI103 and Ku-0063794 is observed only in PIK3CA mutant cells grown in LG conditions as these cells are dependent on hyperactivation of the PI3K/mTOR pathway. PIK3CA mutant cells cultured in HG conditions or PIK3CA wild-type cells in LG or HG conditions are less dependent on PI3K/mTOR activation, and hence the dual blockade of the PI3K/mTOR pathway is less detrimental. Autophagy occurs in cells with synergy due to the inhibition of mTOR.
